Class: G protein-coupled receptor

Ligands:
- Endogenous: PGE1 (agonist, full agonist; pKi 7.5; mouse; PMID 9313928)
- Endogenous: PGE1 (agonist, full agonist; pKi 6.5-6.8; human; PMID 11454473, 17704830)
- Endogenous: PGI2 (agonist; pKi 7.8; human; PMID 372237)
- Approved drug: iloprost (agonist, full agonist; pKi 7.5-8.0; human; PMID 16604093, 10634944)
- Approved drug: iloprost (agonist, full agonist; pKi 8.0; mouse; PMID 9313928)
- Approved drug: selexipag (agonist; pKi 5.7; rat; PMID 17545310)
- Approved drug: selexipag (agonist, selective; pKi 6.6; human; PMID 17545310)
- Approved drug: treprostinil (agonist, full agonist; pKi 7.5; human; PMID 22480736)
- Approved drug: treprostinil (agonist, full agonist; pEC50 8.7; human; PMID 22480736, 33440084)
- AFP-07 (agonist, full agonist, selective; pIC50 8.5; human; PMID 9112287)
- BMY 45778 (agonist, full agonist, selective; pIC50 8.0; human; PMID 9156364)
- EP 157 (agonist, full agonist; pIC50 5.0-5.7; human; PMID 3026540)
- FK-788 (agonist, full agonist; pKi 8.1; human; PMID 15914004)
- FR181157 (agonist, full agonist; pKi 7.3; human; PMID 16837197)
- MRE-269 (agonist, full agonist, selective; pKi 6.7; rat; PMID 17545310)
- MRE-269 (agonist, full agonist, selective; pKi 7.7; human; PMID 17545310, 23850788)
- ONO-1301 (agonist, full agonist; pKi 7.3; mouse; PMID 9313928)
- TEI-9063 (agonist, full agonist; pIC50 8.5; human; PMID 9156364)
- U46619 (agonist, full agonist; pKi 4.2; human; PMID 10634944)
- [3H]iloprost (agonist, full agonist; pKd 8.9; rat; PMID 7803522)
- [3H]iloprost (agonist, full agonist; pKd 7.7-9.0; human; PMID 16604093, 10634944, 7512962, 22480736)
- [3H]iloprost (agonist, full agonist; pKd 8.3; mouse; PMID 7511597)
- beraprost (agonist, selective; pKi 7.7; rat; PMID 17545310)
- beraprost (agonist, selective; pKi 7.4; human; PMID 17545310)
- beraprost (agonist, full agonist; pKi 7.8; mouse; PMID 9313928)
- butaprost (free acid form) (agonist, full agonist; pKi 4.3; human; PMID 10634944)
- carbacyclin (agonist, full agonist; pKi 6.5-6.6; human; PMID 10634944)
- carbacyclin (agonist, full agonist; pKi 7.0; mouse; PMID 9313928)
- cicaprost (agonist, full agonist, selective; pKi 7.8; human; PMID 10634944)
- cicaprost (agonist, full agonist; pKi 8.0; mouse; PMID 9313928)
- esuberaprost (agonist, selective; pKd 7.9; human; PMID 2665758)
- isocarbacyclin (agonist, full agonist; pKi 7.8; mouse; PMID 9313928)
- taprostene (agonist, full agonist; pIC50 6.9; human; PMID 9156364)
- taprostene (agonist, partial agonist; pKd 9.1; human; PMID 22480736)
- BAY-73-1449 (antagonist; pIC50 10.0; human; PMID 18603238)
- CAY10441 (antagonist, selective; pA2 8.2-9.0; human; PMID 16331286, 21549696)
- CAY10441 (antagonist, selective; pKi 8.7; human; PMID 16331286)
- RO3244794 (antagonist, selective; pA2 8.5; human; PMID 16331286)
- RO3244794 (antagonist; pKi 6.9; human; PMID 16331286)
- RO3244794 (antagonist; pKB 9.1-9.5; human; PMID 19880449, 21173040)
- TG6-129 (antagonist; pKB 6.7; human; PMID 23914286)

Rank order of potency: PGI2 >> PGE1 > PGD2, PGF2α > thromboxane A2 (Human)
Rank order of potency: PGI2 >> PGE1 > PGD2, PGF2α > thromboxane A2 (Mouse)
Rank order of potency: PGI2 >> PGE1 > PGD2, PGF2α > thromboxane A2 (None)

Target: IP receptor
Family: Prostanoid receptors
Genes: human PTGIR; mouse Ptgir; rat Ptgir